indole-3-acetate activation II (MetaCyc pathway; reactions matched in BKMS-react)

1. 6-O-(indol-3-ylacetyl)-beta-D-glucose + H2O = (indol-3-yl)acetate + D-glucopyranose + H+
   enzyme:  (EC 3.1.1)
   note: natural substrates
   ids: MetaCyc RXN-3163
2. 4-O-(indol-3-ylacetyl)-beta-D-glucose + H2O = (indol-3-yl)acetate + D-glucopyranose + H+
   enzyme:  (EC 3.1.1)
   note: natural substrates
   ids: MetaCyc RXN-3164
3. 1-O-(indol-3-ylacetyl)-beta-D-glucose + H2O = (indol-3-yl)acetate + D-glucopyranose + H+
   enzyme:  (EC 3.1.1)
   note: natural substrates
   ids: MetaCyc RXN-3165
4. 5-O-(indol-3-ylacetyl-myo-inositol) D-galactoside + H2O = 1D-1-O-(indol-3-yl)acetyl-myo-inositol + D-galactopyranose
   enzyme:  (EC 3.2.1)
   note: natural substrates
   ids: MetaCyc RXN-3167
5. 1D-1-O-(indol-3-yl)acetyl-myo-inositol + H2O = (indol-3-yl)acetate + myo-inositol + H+
   enzyme:  (EC 3.1.1)
   note: natural substrates
   ids: MetaCyc RXN-3166
Gene names in square brackets are Swiss-Prot proteins with that EC number.